Pathway figure: Diagram summarizing the proposed mechanism by which MACC1 drives resistance to trastuzumab
Paper: A new mechanism of trastuzumab resistance in gastric cancer: MACC1 promotes the Warburg effect via activation of the PI3K/AKT signaling pathway. Jing Liu, et al. J Hematol Oncol. 2016;9(1):76. PMC5007850, F7
Automatic matches of the figure's words to Homo sapiens gene names (unchecked): MACC1, HK2, LDHA

Caption: Diagram summarizing the proposed mechanism by which MACC1 drives resistance to trastuzumab. MACC1 promotes the Warburg effect through the PI3K/AKT signaling pathway. Both the activation of PI3K/AKT pathway and the enhancement of the Warburg effect induce the resistance to trastuzumab in HER2-positive GC
